Caption: Early figure demonstrating pathway of APAP metabolism. APAP (upper center) may be glucuronidated or sulfated most readily, but when these pathways are exhausted, the cytochrome pathway leads to N‐aminoparaquinoneimine (lower center) and its biochemical alternatives (mercapturic acid, left) and binding to cell proteins via S‐linkage (left) elucidated by Mitchell and Jollow in 1973 and amended with the identification of N‐aminoparaquinoneimine as the toxic intermediate bound to cell proteins elucidated by the Nelson group in their 1984 paper. Acetaminophen is readily disposed of by sulfation and glucuronidation (not shown here), with only a small (<5%) quantity being metabolized by CYP, unless the capacity of sulfation/glucuronidation is exceeded, leading to increased formation of N‐aminoparaquinoneimine. N‐aminoparaquinoneimine may be rapidly transformed to mercapturic acid (middle right) and excreted in urine as long as GSH is available. In the absence of GSH, N‐aminoparaquinoneimine binds to cell proteins containing sulfhydryl moieties, principally Cys. Repletion of GSH by NAC prevents the injury. Reproduced with permission from Drug Metabolism Reviews. Copyright 1995, International Society for the Study of Xenobiotics.
Paper: Acetaminophen Toxicity: A History of Serendipity and Unintended Consequences. William M. Lee. Clin Liver Dis (Hoboken). 2020 Oct;16(Suppl 1):34-44. PMC7538926, F3
Pathway figure: Early figure demonstrating pathway of APAP metabolism
